Possible Homo sapiens genes, matched automatically to the figure's text: SIRT1, IGF2R, IGF1R
Possible Mus musculus genes, matched automatically to the figure's text: Sirt1, Igf2r, Igf1r

Caption: A few autophagies that happen in healthy cardiomyocytes can help in removing the damaged organelles and maintain the physiological function of cells. Additionally, resveratrol can enhance autophagy during the aging process, but it can also provide an additional enhancement effect on IGF1R cardiac survival pathway in hearts. The autophagy induced by ETS exposure is entirely alien to resveratrol. The ETS exposure will increase the IGF2R more than the IGF1R signaling pathway, and further reduce the expression and activities of SIRT-. This proved that the ETS did not seem to affect the appearance; in fact, it could have accelerated the aging process and harmed the heart.
Paper: Environmental tobacco smoke increases autophagic effects but decreases longevity associated with Sirt-1 protein expression in young C57BL mice hearts. Wei-Jen Ting, et al. Oncotarget. 2016 Jun 28;7(26):39017-39025. PMC5129910, F8
Pathway figure: Environmental tobacco smoke increases autophagic effects but decreases longevity associated with Sirt-1 protein expression in young C57BL mice hearts
